RAD33 (SGD:S000004472)
Organism: Saccharomyces cerevisiae S288C
Type: Gene Ontology causal activity model

Annotated activities:
- RAD33 has no recorded molecular function [GO_REF:0000015]
- RAD33 acts in nucleotide-excision repair [PMID 16595192]
Other statements:
- RAD33 (located in nucleus) [PMID 14562095]